Pathway: protein lipoylation via endogenous pathway
Organism: Rattus norvegicus (Rat)

Class: Protein modification

Sub-pathway: protein N(6)-(lipoyl)lysine from octanoyl-[acyl-carrier-protein]
Step 2 of 2: Lipoyl synthase, mitochondrial, gene Lias, UniProt Q5XIH4, EC 2.8.1.8
  [[Fe-S] cluster scaffold protein carrying a second [4Fe-4S](2+) cluster] + N(6)-octanoyl-L-lysyl-[protein] + 2 oxidized [2Fe-2S]-[ferredoxin] + 2 S-adenosyl-L-methionine + 4 H(+) = [[Fe-S] cluster scaffold protein] + N(6)-[(R)-dihydrolipoyl]-L-lysyl-[protein] + 4 Fe(3+) + 2 hydrogen sulfide + 2 5'-deoxyadenosine + 2 L-methionine + 2 reduced [2Fe-2S]-[ferredoxin] [RHEA:16585]
  Cofactors: [4Fe-4S] cluster
  Location: Mitochondrion
  Function: Catalyzes the radical-mediated insertion of two sulfur atoms into the C-6 and C-8 positions of the octanoyl moiety bound to the lipoyl domains of lipoate-dependent enzymes, thereby converting the octanoylated domains into lipoylated derivatives.
  Evidence for the pathway: by sequence model
